Caption: Schematic of cholesterol synthesis and turnover in the brain showing selected pathway intermediates and inhibitors used in this study. Statins inhibit HMG CoA reductase early in the biosynthetic pathway, whereas FTI-277, GGTI-2133, and 3-PEHPC block the addition of isoprenyl groups to protein targets. The 24-hydroxylase turns over cholesterol by converting it to 24(S)-hydroxycholesterol, a membrane-permeable end-product. Synthesis of new cholesterol to replace that turned over ensures a constant flow of intermediates through the pathway, one of which, geranylgeranyl diphosphate or a derivative of this polyisoprenoid, is required for LTP. Apolipoprotein E (ApoE) facilitates the movement of cholesterol between different cell types, either as a component of lipoprotein particles or in the form of ApoE-cholesterol complexes.
Paper: Biphasic requirement for geranylgeraniol in hippocampal long-term potentiation. Tiina Kotti, et al. Proc Natl Acad Sci U S A. 2008 Aug 12;105(32):11394-11399. PMC2516227, F1
Pathway figure: Schematic of cholesterol synthesis and turnover in the brain showing selected pathway intermediates and inhibitors used in this study
